Pathway: IMP biosynthesis via de novo pathway
Organism: Petrotoga mobilis (strain DSM 10674 / SJ95)

Class: Purine metabolism

Sub-pathway: 5-amino-1-(5-phospho-D-ribosyl)imidazole from N(2)-formyl-N(1)-(5-phospho-D-ribosyl)glycinamide
Step 1 of 2: Phosphoribosylformylglycinamidine synthase subunit PurL, gene purL (Pmob_1959), UniProt A9BIH4, EC 6.3.5.3
  N(2)-formyl-N(1)-(5-phospho-beta-D-ribosyl)glycinamide + L-glutamine + ATP + H2O = 2-formamido-N(1)-(5-O-phospho-beta-D-ribosyl)acetamidine + L-glutamate + ADP + phosphate + H(+) [RHEA:17129]
  Location: Cytoplasm
  Evidence for the pathway: by sequence model

Sub-pathway: 5-formamido-1-(5-phospho-D-ribosyl)imidazole-4-carboxamide from 5-amino-1-(5-phospho-D-ribosyl)imidazole-4-carboxamide (10-formyl THF route)
Step 1 of 1: Bifunctional purine biosynthesis protein PurH, gene purH (Pmob_1777), UniProt A9BIX9, EC 2.1.2.3, 3.5.4.10
  (6R)-10-formyltetrahydrofolate + 5-amino-1-(5-phospho-beta-D-ribosyl)imidazole-4-carboxamide = 5-formamido-1-(5-phospho-D-ribosyl)imidazole-4-carboxamide + (6S)-5,6,7,8-tetrahydrofolate [RHEA:22192]
  IMP + H2O = 5-formamido-1-(5-phospho-D-ribosyl)imidazole-4-carboxamide [RHEA:18445]
  Evidence for the pathway: by sequence model

Sub-pathway: IMP from 5-formamido-1-(5-phospho-D-ribosyl)imidazole-4-carboxamide
Step 1 of 1: Bifunctional purine biosynthesis protein PurH, gene purH (Pmob_1777), UniProt A9BIX9, EC 2.1.2.3, 3.5.4.10
  (6R)-10-formyltetrahydrofolate + 5-amino-1-(5-phospho-beta-D-ribosyl)imidazole-4-carboxamide = 5-formamido-1-(5-phospho-D-ribosyl)imidazole-4-carboxamide + (6S)-5,6,7,8-tetrahydrofolate [RHEA:22192]
  IMP + H2O = 5-formamido-1-(5-phospho-D-ribosyl)imidazole-4-carboxamide [RHEA:18445]
  Evidence for the pathway: by sequence model
